MNXR132733: nitric oxide dioxygenase

Reaction: NADP(+) (MNXM5) + 2 nitric acid (MNXM732399) = 2 nitric oxide + 2 O2 (MNXM735438) + NADPH (MNXM738702)
Not balanced or not checked.
EC numbers: 1.14.12.17 (nitric oxide dioxygenase)

The same reaction in each source database:
- SABIO-RK 5319: NADPH + 2 O2 + 2 Nitric oxide = H+ + NADP+ + 2 Nitrate
